Pathway figure: The octadecanoid pathway for biosynthesis of jasmonic acid
Paper: Cyclopentenone signals for plant defense: Remodeling the jasmonic acid response. Gregg A. Howe. Proc Natl Acad Sci U S A. 2001 Oct 23;98(22):12317-12319. PMC60044, F2

Caption: The octadecanoid pathway for biosynthesis of jasmonic acid. Members of the jasmonate family of oxylipins are shown in blue. The reactive α,β-unsaturated carbonyl group in the cyclopentenone ring of OPDA is highlighted in red. The biosynthetic step blocked by the opr3 mutation is also indicated.
